alpha-damascone
organism not stated, Comparative Toxicogenomics Database, MeSH C496116

Alpha-damascone results in decreased susceptibility to protein:
- TNF (PMID 22023385)
